One subsystem of OptFlux repository model iCyc792, a genome-scale metabolic model of an organism that the file does not name: 2 reactions and 1 gene.
The model file names no subsystems; reactions are grouped by the subsystem or pathway that their identifiers have in BiGG, VMH, KEGG or MetaCyc, so a group may be only a fragment of its pathway.

1. FMNH2:NADP+ oxidoreductase, EC 1.5.1.29
   H+ + NADPH + FMN → NADP + FMNH2  (cytosol)
   Genes: PCC7424_3596

2. FMNH2:NAD+ oxidoreductase, EC 1.5.1.29
   NADH + H+ + FMN → NAD + FMNH2  (cytosol)
   Genes: PCC7424_3596

Subsystem: Butirosin and neomycin biosynthesis